Glycine biosynthesis in Agathobacter rectalis (strain ATCC 33656 / DSM 3377 / JCM 17463 / KCTC 5835 / VPI 0990) (Eubacterium rectale)

Class: Amino-acid biosynthesis

Sub-pathway: glycine from L-serine
Step 1 of 1: Serine hydroxymethyltransferase, gene glyA (EUBREC_1119), UniProt C4ZH69, EC 2.1.2.1
  (6R)-5,10-methylene-5,6,7,8-tetrahydrofolate + glycine + H2O = (6S)-5,6,7,8-tetrahydrofolate + L-serine [RHEA:15481]
  Cofactors: pyridoxal 5'-phosphate
  Location: Cytoplasm
  Evidence for the pathway: by sequence model
